Type: protein
Organism: Homo sapiens

Targets:
[this protein] down-regulates the quantity of SLC24A2 by binding; target in AP-2 complex. PMID 23431067
[this protein] is a component of AP-2 complex (complex). PMID 31671891
[this protein] down-regulates EGFR by relocalization. PMID 19351721

Regulator: AP2M1
Identifier: Q96CW1
Protein name: AP-2 complex subunit mu